A KEGG ortholog group

## Pathways
Apoptosis - fly (map04214)
Apoptosis - multiple species (map04215)

## Functional classification
KEGG Orthology (KO) > Brite Hierarchies > Protein families: metabolism > Peptidases and inhibitors
Peptidases and inhibitors > Cysteine peptidases > Family C14: caspase family

Name of this ortholog: death caspase-1
KEGG ortholog K20008
Symbol: DCP1
EC: 3.4.22.-

## Genes in model organisms
Drosophila melanogaster (fruit fly): Dcp-1

## Cross-references
GO: 0097200

## References
Song Z et al. DCP-1, a Drosophila cell death protease essential for development. Science 275:536-40 (1997) PMID:8999799
